Candidate Homo sapiens genes, from OCR of the figure and alias matching: EGFR, AKT2, RHOA

Caption: Functional association between mutp53 and mevalonate pathway-associated oncogenic proteins (Ras, RhoA, YAP/TAZ). Activated mevalonate pathway promotes prenylation and activities of Ras and RhoA, leading to their translocation into the plasma membrane and activation of the ERK and YAP/TAZ signaling pathways, respectively. Nuclear translocated ERK and YAP/TAZ promote transcription of downstream target genes involved in cancer cell proliferation and migration. Additionally, mutp53 increases activities of Ras, RhoA, and YAP/TAZ signaling through protein-protein interactions (BTG2, NY-F) and enhancing recycling of integrins/EGFR.
Paper: The interplay between mutant p53 and the mevalonate pathway. Alejandro Parrales, et al. Cell Death Differ. 2018 Mar;25(3):460-470. PMC5864191, F4
Pathway figure: Functional association between mutp53 and mevalonate pathway-associated oncogenic proteins (Ras, RhoA, YAP/TAZ)
